A biosynthetic gene cluster
Organism: Trichodesmium erythraeum IMS101 (NCBI taxon 203124)
Biosynthetic class: ribosomal, RiPP (RiPP type Cyanobactin)
Locus: NZ_AABK04000003.1, positions 788201-800715
Annotation: completeness unknown, quality questionable.

Genes, in cluster order
- TeryDRAFT_3503 (ZP_00672891.1): Peptidase S8 and S53, subtilisin, kexin, sedolisin. predicted role: biosynthetic; domains cyanobactin_synth, Peptidase_S8
- TeryDRAFT_3504 (ZP_00672892.1): hypothetical protein
- TeryDRAFT_3543 (ZP_00672893.1): hypothetical protein
- TeryDRAFT_3505 (ZP_00672894.1): Peptidase S8 and S53, subtilisin, kexin, sedolisin. predicted role: biosynthetic; domains cyanobactin_synth, Peptidase_S8
- TeryDRAFT_3506 (ZP_00672895.1): hypothetical protein
- TeryDRAFT_3507 (ZP_00672896.1): Protein of unknown function DUF1568
- TeryDRAFT_3508 (ZP_00672897.1): hypothetical protein. predicted role: biosynthetic, additional; domains TIGR03605, PF00881
- TeryDRAFT_3509 (ZP_00672898.1): similar to XisI protein
- TeryDRAFT_3510 (ZP_00672899.1): Protein of unknown function DUF433
- TeryDRAFT_3511 (ZP_00672900.1): hypothetical protein
- TeryDRAFT_3512 (ZP_00672901.1): Protein of unknown function DUF181. predicted role: biosynthetic; domains TIGR03882, YcaO, Cyanobactin_D_RRE, Goadsporin_CD_RRE, NHLP_CD_RRE

References: PMID 16751554

This cluster makes trichamide (MIBiG BGC0000481).

Compounds
- trichamide: C46H66N16O12S2, 1098.4488 Da; SMILES CC(C)CC1NC(=O)[C@H](CCCNC(N)=N)NC(=O)[C@@H]2CCCN2C(=O)[C@H](CC2=CN=CN2)NC(=O)[C@H](CC(C)C)NC(=O)CNC(=O)[C@H](CC(O)=O)NC(=O)CNC(=O)C2=CSC(=N2)C(CO)NC(=O)C2=CSC1=N2; database ids npatlas:NPA013307, pubchem:24762144